tou (ZFIN:ZDB-GENE-100726-4)
Organism: Danio rerio
Type: Gene Ontology causal activity model

Annotated activities:
- ZDB-GENE-100726-4 acts causally upstream of or within detection of mechanical stimulus involved in sensory perception of touch [mutant phenotype: PMID 20631165]